GJC1 (Homo sapiens): relations recorded in Comparative Toxicogenomics Database
This database curates links between chemicals and genes. Its gene-to-gene pairs are inferred by rule, often only because both genes are linked to the same chemical, so the cited papers may not show a direct effect.

GJC1 has its expression controlled by NOG [PMID 27188386]; PIK3CA [PMID 20453058]; TGFB1 [PMID 30165855]; TP53 [PMID 15016801].
GJC1 is affected by (-)-demecolcine [PMID 23649840]; 17beta-estradiol [PMID 30165855]; 2,2',4,4',5,5'-hexachlorobiphenyl [PMID 20638727]; 2-methylcholine [PMID 21179406]; 2-palmitoylglycerol [PMID 37199045]; 5-fluorouracil; CGP 52608 [PMID 28238834]; Copper [PMID 20971185]; N(alpha)-methyl-L-tryptophan [PMID 31054353]; Vincristine [PMID 23649840]; acrylamide [PMID 28959563, 32763439]; aflatoxin B1 [PMID 27153756]; all-trans-retinoic acid [PMID 33167477]; benzo[a]pyrene [PMID 27901495, 31255691]; benzo[a]pyrene diol epoxide I [PMID 20382639]; bisphenol A [PMID 26063408, 29275510]; cadmium atom [PMID 35301059]; chloropicrin [PMID 26352163]; cisplatin [PMID 27392435]; cyclosporin A [PMID 25562108]; dibenzo[a,l]pyrene [PMID 31255691]; dorsomorphin [PMID 27188386]; fonofos [PMID 22847954]; formaldehyde [PMID 20655997]; gallic acid [PMID 34408198].
GJC1 is affected by hydrogen peroxide [PMID 21179406]; lead(0) [PMID 28903495]; leflunomide [PMID 28988120]; methylmercury chloride [PMID 28001369]; nickel atom [PMID 24768652, 25583101]; parathion [PMID 22847954]; phenylmercury acetate [PMID 26272509, 27188386]; sodium dodecyl sulfate [PMID 31734321]; sunitinib [PMID 31533062]; terbufos [PMID 22847954]; urethane [PMID 28818685]; valproic acid [PMID 15901671, 17963808, 20546886, 23179753, 24935251, 25979313 and 3 more]; vorinostat [PMID 27188386].
GJC1 is in a complex with RORA.